Organism: Rhodopseudomonas palustris (strain ATCC BAA-98 / CGA009)

Member: Phospho-N-acetylmuramoyl-pentapeptide-transferase, gene mraY (RPA3533), UniProt Q6N408, EC 2.7.8.13
  UDP-N-acetyl-alpha-D-muramoyl-L-alanyl-gamma-D-glutamyl-meso-2,6-diaminopimeloyl-D-alanyl-D-alanine + di-trans,octa-cis-undecaprenyl phosphate = di-trans,octa-cis-undecaprenyl diphospho-N-acetyl-alpha-D-muramoyl-L-alanyl-D-glutamyl-meso-2,6-diaminopimeloyl-D-alanyl-D-alanine + UMP [RHEA:28386]
  Cofactors: Mg(2+)
  Location: Cell inner membrane; Multi-pass membrane protein
  Evidence for the pathway: by sequence model
Member: Biosynthetic peptidoglycan transglycosylase, gene mtgA (RPA0525), UniProt Q6NCE7, EC 2.4.99.28
  [GlcNAc-(1->4)-Mur2Ac(oyl-L-Ala-gamma-D-Glu-L-Lys-D-Ala-D-Ala)](n)-di-trans,octa-cis-undecaprenyl diphosphate + beta-D-GlcNAc-(1->4)-Mur2Ac(oyl-L-Ala-gamma-D-Glu-L-Lys-D-Ala-D-Ala)-di-trans,octa-cis-undecaprenyl diphosphate = [GlcNAc-(1->4)-Mur2Ac(oyl-L-Ala-gamma-D-Glu-L-Lys-D-Ala-D-Ala)](n+1)-di-trans,octa-cis-undecaprenyl diphosphate + di-trans,octa-cis-undecaprenyl diphosphate + H(+) [RHEA:23708]
  Location: Cell inner membrane; Single-pass membrane protein
  Function: Peptidoglycan polymerase that catalyzes glycan chain elongation from lipid-linked precursors.
  Evidence for the pathway: by sequence model
Member: UDP-N-acetylglucosamine 1-carboxyvinyltransferase, gene murA (RPA4533), UniProt Q6N176, EC 2.5.1.7
  phosphoenolpyruvate + UDP-N-acetyl-alpha-D-glucosamine = UDP-N-acetyl-3-O-(1-carboxyvinyl)-alpha-D-glucosamine + phosphate [RHEA:18681]
  Location: Cytoplasm
  Function: Cell wall formation. Adds enolpyruvyl to UDP-N-acetylglucosamine.
  Evidence for the pathway: by sequence model
Member: UDP-N-acetylenolpyruvoylglucosamine reductase, gene murB (RPA3528), UniProt P61616, EC 1.3.1.98
  UDP-N-acetyl-alpha-D-muramate + NADP(+) = UDP-N-acetyl-3-O-(1-carboxyvinyl)-alpha-D-glucosamine + NADPH + H(+) [RHEA:12248]
  Cofactors: FAD
  Location: Cytoplasm
  Evidence for the pathway: by sequence model
Member: UDP-N-acetylmuramate--L-alanine ligase, gene murC (RPA3529), UniProt P61682, EC 6.3.2.8
  UDP-N-acetyl-alpha-D-muramate + L-alanine + ATP = UDP-N-acetyl-alpha-D-muramoyl-L-alanine + ADP + phosphate + H(+) [RHEA:23372]
  Location: Cytoplasm
  Evidence for the pathway: by sequence model
Member: UDP-N-acetylmuramoylalanine--D-glutamate ligase, gene murD (RPA3532), UniProt Q6N409, EC 6.3.2.9
  UDP-N-acetyl-alpha-D-muramoyl-L-alanine + D-glutamate + ATP = UDP-N-acetyl-alpha-D-muramoyl-L-alanyl-D-glutamate + ADP + phosphate + H(+) [RHEA:16429]
  Location: Cytoplasm
  Evidence for the pathway: by sequence model
Member: UDP-N-acetylglucosamine--N-acetylmuramyl-(pentapeptide) pyrophosphoryl-undecaprenol N-acetylglucosamine transferase, gene murG (RPA3530), UniProt Q6N411, EC 2.4.1.227
  di-trans,octa-cis-undecaprenyl diphospho-N-acetyl-alpha-D-muramoyl-L-alanyl-D-glutamyl-meso-2,6-diaminopimeloyl-D-alanyl-D-alanine + UDP-N-acetyl-alpha-D-glucosamine = di-trans,octa-cis-undecaprenyl diphospho-[N-acetyl-alpha-D-glucosaminyl-(1->4)]-N-acetyl-alpha-D-muramoyl-L-alanyl-D-glutamyl-meso-2,6-diaminopimeloyl-D-alanyl-D-alanine + UDP + H(+) [RHEA:31227]
  Location: Cell inner membrane; Peripheral membrane protein; Cytoplasmic side
  Evidence for the pathway: by sequence model

Pathway: peptidoglycan biosynthesis (cell wall biogenesis) in Rhodopseudomonas palustris (strain ATCC BAA-98 / CGA009).
